Transcription factor: RB1 (RB transcriptional corepressor 1)
Organism: Homo sapiens
Source: TRRUST v2
Content: regulatory links found by sentence-based text mining and checked by hand

Activated targets (3):
- EBNA1BP2 (EBNA1 binding protein 2): PMID 22169551
- SFTPD (surfactant protein D): PMID 11596110
- VEGFA (vascular endothelial growth factor A): PMID 16007189

Repressed targets (13):
- E2F1 (E2F transcription factor 1): PMID 12460790, 1534305, 21602887, 9326598, 9400991, 9671466, 11939591, 8575214
- RBL1 (RB transcriptional corepressor like 1): PMID 9671466
- DHFR (dihydrofolate reductase): PMID 9671466
- BRCA1 (BRCA1 DNA repair associated): PMID 20068145
- E2F3 (E2F transcription factor 3): PMID 20428827
- TFDP1 (transcription factor Dp-1): PMID 8223441
- PCNA (proliferating cell nuclear antigen): PMID 9671466
- FGFR1 (fibroblast growth factor receptor 1): PMID 19303924
- E2F2 (E2F transcription factor 2): PMID 9671466
- MYC (MYC proto-oncogene, bHLH transcription factor): PMID 10200487, 9671466, 7680889
- DNMT3A (DNA methyltransferase 3 alpha): PMID 22733537
- FOS (Fos proto-oncogene, AP-1 transcription factor subunit): PMID 1909121, 7680889
- RB1 (RB transcriptional corepressor 1): PMID 8264596

Targets reported both ways (1):
- CDKN1A (cyclin dependent kinase inhibitor 1A): PMID 14527674, 9671466

Targets, direction not stated (14):
- TP53BP2 (tumor protein p53 binding protein 2): PMID 19610065
- PPARG (peroxisome proliferator activated receptor gamma): PMID 20971808
- BIRC5 (baculoviral IAP repeat containing 5): PMID 18504435
- MAP3K5 (mitogen-activated protein kinase kinase kinase 5): PMID 19610065
- WRN (WRN RecQ like helicase): PMID 11896071
- CDK1 (cyclin dependent kinase 1): PMID 8270002
- DDIT3 (DNA damage inducible transcript 3): PMID 20971808
- TGFBI (transforming growth factor beta induced): PMID 7680889
- CDH1 (cadherin 1): PMID 12391156
- HBP1 (HMG-box transcription factor 1): PMID 16966377
- IGF1 (insulin like growth factor 1): PMID 18281476
- SP1 (Sp1 transcription factor): PMID 7702750
- ELF1 (E74 like ETS transcription factor 1): PMID 7702750
- ATF2 (activating transcription factor 2): PMID 7702750
